PtxS regulon
Burkholderia phymatum STM815, RegPrecise 3

Biological process: 2-ketogluconate utilization
Effector: 2-keto-D-gluconate
Regulator family: LacI
Regulator locus tag: Bphy_1250
Regulog: PtxS - Burkholderia
Regulator type: Transcription factor
Regulation mode: repressor
Size: 7 genes in 1 operons
Method: comparative genomics reconstruction; positions are relative to the first gene's start codon

Regulated operons:
Operon kguE-kguK-kguT-kguD-ptxS-kguM-kguX
  Site: CTTTGGAACCGATTCCAAAG at -52 (score 5.8)
  kguE (Bphy_1254): Predicted epimerase/isomerase
  kguK (Bphy_1253): 2-ketogluconate kinase (EC 2.7.1.13)
  kguT (Bphy_1252): 2-ketogluconate transporter
  kguD (Bphy_1251): 2-ketogluconate 6-phosphate reductase (EC 1.1.1.43)
  ptxS (Bphy_1250): 2-ketogluconate utilization repressor PtxS, LacI family
  kguM (Bphy_1249): Membrane protein in 2-ketogluconate utilization locus
  kguX (Bphy_1248): Conserved hypothetical protein
